SynGO synapse annotation of Nckap1
GO-CAM causal activity model. Organism: Mus musculus.
Rationale: NCKAP1 is detected by Western blot after co-IP with CYFIP1 from synaptosome preparations from cortical mouse brain.. Experimental description: male C57BL/6J at P21

Annotated activities:
1. activity of Nckap1 [PMID 24050404]
   occurs in: postsynapse (part of neocortex) [PMID 24050404]

Gene products: Nckap1